4 reactions in ModelSEED biochemistry, ordered through shared intermediates.

1. L-Arginine iminohydrolase (rxn00395): H2O + L-Arginine => NH3 + Citrulline. EC 3.5.3.6
2. Carbamoyl-phosphate:L-ornithine carbamoyltransferase (rxn01019): Ornithine + Carbamoylphosphate <=> Phosphate + H+ + Citrulline. EC 2.1.3.3; dG'0 -7.1 +/- 0.0 kcal/mol (openTECR)
3. ATP:carbamate phosphotransferase (rxn01016): ATP + Carbamate <=> ADP + Carbamoylphosphate. EC 2.7.2.2; dG'0 2.0 +/- 0.3 kcal/mol (openTECR)
4. carbamate hydro-lyase (rxn05064): 2 H+ + Carbamate => CO2 + NH3. EC 3.5.1.110, 4.2.1.104; dG'0 3.5 +/- 1.0 kcal/mol (Group contribution)

The MetaCyc pathway above is L-arginine degradation V (arginine deiminase pathway).
Classes: L-arginine Degradation; Proteinogenic Amino Acid Degradation; Amino Acid Degradation; Degradation/Utilization/Assimilation
Contained in: L-arginine degradation (Stickland reaction)
Contains: L-citrulline degradation